# hypothetical protein (PA1918)

Organism: Pseudomonas aeruginosa PAO1
Location: Cytoplasmic
General function: oxidation-reduction process
Specific function: oxidoreductase activity